Organism: Saccharomyces cerevisiae S288C
Source: CYC2008 curated catalogue

Subunits:
1. ARG3
2. CAR1

Method: Co-purification
References: PMID 2404017

Complex: Car1p/Arg3p complex